The proteome landscape generated by the direct comparison between cells differentiating in alginate capsules and Matrigel differentiated-cells
Encapsulation boosts islet-cell signature in differentiating human induced pluripotent stem cells via integrin signalling. Thomas Aga Legøy, et al. Sci Rep. 2020;10:414. PMC6962451, Figure 5

Pathway analysis of the proteome landscape generated by the direct comparison between cells differentiating in alginate capsules and Matrigel differentiated-cells. (a) Analysis workflow and IPA-generated tables of the top canonical pathways predicted activated or inhibited at stage 5 of differentiation between S5bead[S0-S5] as compared and S5-cells. (b–d) IPA-generated graphical representation of RhoGDI signalling, PI3K/AKT Pathway and Integrin Signalling, (e) Analysis workflow and IPA-generated tables of the top canonical pathways predicted activated or inhibited at stage 7 of differentiation between in S7bead[S5-S7] as compared and S7-cells (blue - predicted inhibited, orange – predicted activated, green – observed downregulation, red – observed upregulation, arrow heads point to integrin involvement, magenta # points at shared top pathways between the comparisons). The pathways were generated through the use of IPA (QIAGEN Inc., https://www.qiagenbio-informatics.com/products/ingenuity-pathway-analysis).

Possible Homo sapiens genes, matched automatically to the figure's text: MTOR, RHO, MT-TA, PTEN, ATM, BRCA1, PPARA, RXRA
